Reaction: 1-5,8,11,14,17-eicosapentaenoyl-2-9-octadecenoyl-sn-glycerol-3-phosphate (MNXM1093576) + choline (MNXM90) = Phosphatidylcholine(20:5(5Z,8Z,11Z,14Z,17Z)/18:1(9Z)) (MNXM1093798) + H2O (WATER)
Not balanced or not checked.
Compounds:
- 1-5,8,11,14,17-eicosapentaenoyl-2-9-octadecenoyl-sn-glycerol-3-phosphate (MNXM1093576; biggM:pa205n31819Z)
- choline (MNXM90; chebi:15354), C5H14NO, charge 1, SMILES C[N+](C)(C)CCO
- Phosphatidylcholine(20:5(5Z,8Z,11Z,14Z,17Z)/18:1(9Z)) (MNXM1093798; biggM:pc205n31819Z)
- H2O (WATER; mnx:WATER), H2O, charge 0, SMILES [H]O[H]

The same reaction in each source database:
- BiGG: Choline C5H14NO + H+ + 1-5,8,11,14,17-eicosapentaenoyl-2-9-octadecenoyl-sn-glycerol-3-phosphate = H2O H2O + Phosphatidylcholine(20:5(5Z,8Z,11Z,14Z,17Z)/18:1(9Z))

Names: Phospholipase D (20:5(5Z,8Z,11Z,14Z,17Z)/18:1(9Z)) (phosphatidylcholine)

Source identifiers: BiGG PLDPC_EPA_OLE_c
MetaNetX MNXR162111
